Left side:
- L-histidine [L-histidine zwitterion] (outside): CHEBI:57595; formula C6H9N3O2, charge 0; SMILES [NH3+][C@@H](Cc1c[nH]cn1)C(=O)[O-]
- L-arginine [L-argininium(1+)] (inside): CHEBI:32682; formula C6H15N4O2, charge 1; SMILES NC(=[NH2+])NCCC[C@H]([NH3+])C(=O)[O-]
Right side:
- L-histidine [L-histidine zwitterion] (inside): CHEBI:57595; formula C6H9N3O2, charge 0; SMILES [NH3+][C@@H](Cc1c[nH]cn1)C(=O)[O-]
- L-arginine [L-argininium(1+)] (outside): CHEBI:32682; formula C6H15N4O2, charge 1; SMILES NC(=[NH2+])NCCC[C@H]([NH3+])C(=O)[O-]
Reaction SMILES (left to right): [NH3+][C@@H](CC1=CNC=N1)C(=O)[O-].NC(=[NH2+])NCCC[C@H]([NH3+])C(=O)[O-]>>[NH3+][C@@H](CC1=CNC=N1)C(=O)[O-].NC(=[NH2+])NCCC[C@H]([NH3+])C(=O)[O-]
Status: approved, transport across a membrane, chemically balanced.

Enzymes curated in Swiss-Prot (10 proteins, 7 organisms):
- Homo sapiens (Human): SLC7A9, b(0,+)-type amino acid transporter 1 (P82251; physiological direction left-to-right; experimental; PMID:8663357); SLC25A29, Mitochondrial basic amino acids transporter (Q8N8R3; experimental; PMID:24652292)
- Saccharomyces cerevisiae (strain ATCC 204508 / S288c) (Baker's yeast): YPQ2, Vacuolar arginine/histidine antiporter YPQ2 (Q06328; experimental; PMID:31636363, PMID:32776922)
- Bos taurus (Bovine): SLC25A29, Mitochondrial basic amino acids transporter (Q08DK7; by similarity)
- Mus musculus (Mouse): Slc25a29, Mitochondrial basic amino acids transporter (Q8BL03; by similarity); Slc7a9, b(0,+)-type amino acid transporter 1 (Q9QXA6; physiological direction left-to-right; by similarity)
- Oryctolagus cuniculus (Rabbit): SLC7A9, b(0,+)-type amino acid transporter 1 (Q9N1R6; physiological direction left-to-right; by similarity)
- Rattus norvegicus (Rat): Slc7a9, b(0,+)-type amino acid transporter 1 (P82252; physiological direction left-to-right; by similarity); Slc25a29, Mitochondrial basic amino acids transporter (Q5HZE0; by similarity)
- Schizosaccharomyces pombe (strain 972 / ATCC 24843) (Fission yeast): stm1, Vacuolar arginine/histidine antiporter stm1 (Q10482; curator inference; PMID:33189720)

Literature: PMID:8663357, PMID:24652292

These participants make up RHEA:71063: L-histidine(out) + L-arginine(in) = L-histidine(in) + L-arginine(out)
